Organism: Pseudomonas aeruginosa PAO1
Location: Outer Membrane Vesicle
General function: protein transport

Gene Ontology
Component: periplasmic space; outer membrane-bounded periplasmic space
Process: protein transport

Protein: hypothetical protein (PA0045)